a cis,cis-delta9,27-C46:2-[acp] (cpd28441) in ModelSEED biochemistry

formula C60H112N3O9PR2S, charge 0; SMILES *[NH2+][C@@H](COP(=O)([O-])OCC(C)(C)[C@@H](O)C(=O)NCCC(=O)NCCSC(=O)CCCCCCC/C=C\CCCCCCCCCCCCCCCC/C=C\CCCCCCCCCCCCCCCCCC)C(*)=O

Synonyms: cis-cis-D9-27-C46-2-ACPs

MetaCyc cis-cis-D9-27-C46-2-ACPs

Formed in:
- NADH + H+ + a trans-delta2-cis,cis-delta9,27-C46:3-[acp] <=> NAD + a cis,cis-delta9,27-C46:2-[acp] (rxn26693, EC 1.3.1.10)
Consumed in:
- Malonyl-acyl-carrierprotein- + a cis,cis-delta9,27-C46:2-[acp] <=> CO2 + Holo-ACP-Synthases + a cis,cis-delta11,29-3-oxo-C48:2-[acp] (rxn26704, EC 2.3.1.179)
- Malonyl-acyl-carrierprotein- + a cis,cis-delta9,27-C46:2-[acp] <=> CO2 + ACP + a cis,cis-delta11,29-3-oxo-C48:2-[acp] (rxn43746)